EC 3.5.1.132: [amino group carrier protein]-ornithine hydrolase (BRENDA)
MetaCyc pathways: L-arginine biosynthesis IV (archaea)

Yoshida, A.; Tomita, T.; Atomi, H.; Kuzuyama, T.; Nishiyama, M. Lysine biosynthesis of Thermococcus kodakarensis with the capacity to function as an ornithine biosynthetic system (2016), J. Biol. Chem., 291, 21630-21643 .
Organisms: Thermococcus kodakarensis
Natural substrates and products: [amino group carrier protein LysW]-C-terminal-gamma-(L-ornithyl)-L-glutamate + H2O -> [amino group carrier protein LysW]-C-terminal-L-glutamate + L-ornithine
Names used: lysK; TK0274

Ouchi, T.; Tomita, T.; Horie, A.; Yoshida, A.; Takahashi, K.; Nishida, H.; Lassak, K.; Taka, H.; Mineki, R.; Fujimura, T.; Kosono, S.; Nishiyama, C.; Masui, R.; Kuramitsu, S.; Albers, S.V.; Kuzuyama, T.; Nishiyama, M. Lysine and arginine biosyntheses mediated by a common carrier protein in Sulfolobus (2013), Nat. Chem. Biol., 9, 277-283 .
Organisms: Sulfolobus acidocaldarius
Natural substrates and products: [amino group carrier protein LysW]-C-terminal-gamma-(L-ornithyl)-L-glutamate + H2O -> [amino group carrier protein LysW]-C-terminal-L-glutamate + L-ornithine
Names used: ArgE